Protein: EPRS1 (glutamyl-prolyl-tRNA synthetase 1)
Species: Homo sapiens
Database: PhosphoSitePlus regulatory sites
Protein type: Aminoacyl-tRNA synthetase; Cofactor and Vitamin Metabolism - porphyrin and chlorophyll; EC 6.1.1.15; EC 6.1.1.17; Ligase; Translation; Translation regulation
UniProt: P07814

Modified sites with a known effect (3):
- S886 phosphorylation: LSQSSDSsPTRNSEP | function: molecular association, regulation; phosphorylation | process: translation, altered; translation, inhibited | protein binding: NSAP1 (induced); GAPDH (induced); RPL13A (induced); NSAP1 (disrupted) | PMID 19647514; 21220307; 23071094
- S990 phosphorylation: DGQRKDPsKNQGGGL | function: molecular association, regulation | protein binding: hnRNP E2 (induced) | note: dissociation multi-tRNA synthetase complex (MSC) ; blocked PCBP2-mediated ubiquitination of MAVS | PMID 27595231
- S999 phosphorylation: NQGGGLSsSGAGEGQ | function: molecular association, regulation; intracellular localization | process: translation, altered; signaling pathway regulation; translation, inhibited | protein binding: SLC27A1 (induced); GAPDH (induced); RPL13A (induced); MARS (disrupted); KARS (disrupted); EEF1E1 (disrupted) | note: regulates inflammatory downstream signaling pathways | PMID 19647514; 23071094; 28178239; 36309524
